kipR regulon
Bacillus subtilis 168, SubtiWiki

transcriptional regulator

Function: regulation of sporulation initiation
Locus: BSU_04100

Repressed targets (7):
Operon pxpA-ycsG-ycsI-pxpB-pxpC-kipR-lipC
  - pxpA (BSU_04050), subunit of 5-oxoprolinase
  - ycsG (BSU_04060), unknown
  - ycsI (BSU_04070), unknown
  - pxpB (BSU_04080), subunit of 5-oxoprolinase, inhibitor of KinA
  - pxpC (BSU_04090), subunit of 5-oxoprolinase, antagonist of KipI
  - kipR (BSU_04100), transcriptional regulator
  - lipC (BSU_04110), spore coat phospholipase B
